Pathway figure: Rationale for treating uveal melanoma with adjuvant melatonin: a review of the literature
Paper: The rationale for treating uveal melanoma with adjuvant melatonin: a review of the literature. Anna Hagström, et al. BMC Cancer. 2022;22:398. PMC9006630, F2

Caption: Melatonin synthesis pathway. Tryptophan is hydroxylated by tryptophan hydroxylase (TPH) to 5-hydroxytryptophan which is subsequently decarboxylated by aromatic amino acid decarboxylase (AADC) resulting in serotonin. Serotonin is converted to N-acetylserotonin by Arylalkylamine N-acetyltransferase (AA-NAT) which is then catalyzed by N-acetylserotonin O-methyltransferase (ASMT) to produce melatonin
